7-cyano-7-deazaguanine biosynthesis in Phocaeicola vulgatus (strain ATCC 8482 / DSM 1447 / JCM 5826 / CCUG 4940 / NBRC 14291 / NCTC 11154) (Bacteroides vulgatus)

Class: Purine metabolism

Member: 7-cyano-7-deazaguanine synthase, gene queC (BVU_2246), UniProt A6L2J2, EC 6.3.4.20
  7-carboxy-7-carbaguanine + NH4(+) + 2 ATP => 7-cyano-7-carbaguanine + 2 AMP + 2 diphosphate + 2 H(+) [RHEA:27982]
  7-carboxy-7-carbaguanine + ATP + H(+) => 7-carboxyadenylyl-7-carbaguanine + diphosphate [RHEA:85175]
  7-carboxyadenylyl-7-carbaguanine + NH4(+) => 7-amido-7-carbaguanine + AMP + 2 H(+) [RHEA:85179]
  7-amido-7-carbaguanine + ATP => 7-iminomethyladenylyl-7-carbaguanine + diphosphate [RHEA:85183]
  7-iminomethyladenylyl-7-carbaguanine => 7-cyano-7-carbaguanine + AMP + H(+) [RHEA:85187]
  Cofactors: Zn(2+)
  Evidence for the pathway: by sequence model
